# Melittin (gene MELT, UniProt P68409, HMDBP13932); also called MEL, MLT

Organism: Vespa velutina nigrithorax
Specific function: Main toxin of bee venom with strong hemolytic activity and antimicrobial activity. It has enhancing effects on bee venom phospholipase A2 activity. This amphipathic toxin binds to negatively charged membrane surface and forms pore by inserting into lipid bilayers inducing the leakage of ions and molecules and the enhancement of permeability that ultimately leads to cell lysis. It acts as a voltage-gated pore with higher selectivity for anions over cations. The ion conductance has been shown to be voltage-dependent. Self-association of melittin in membranes is promoted by high ionic strength, but not by the presence of negatively charged lipids. In vivo, intradermal injection into healthy human volunteers produce sharp pain sensation and an inflammatory response. It produces pain by activating primary nociceptor cells directly and indirectly due to its ability to activate plasma membrane phospholipase A2 and its pore-forming activity.
Domains: Melittin (PF01372)

## Gene Ontology
Biological process: ion transport; hemolysis in other organism
Cellular component: extracellular region; pore complex; other organism cell membrane
Molecular function: protein kinase inhibitor activity; toxin activity; porin activity

## References
PMID 12939801